Pathway figure: STAT3 and its role in cardioprotection by conditioning: focus on non-genomic roles targeting mitochondrial function
Paper: Regulation of STAT3 and its role in cardioprotection by conditioning: focus on non-genomic roles targeting mitochondrial function. Stefano Comità, et al. Basic Res Cardiol. 2021;116(1):56. PMC8510947, F2
Candidate Homo sapiens genes, from OCR of the figure and alias matching: SOCS3, MT-CO2, SOD2, SON, STAT3, MCU

Caption: STAT3 canonical and non-canonical pathways. In SAFE pathway JAK/STAT3 can be activated upon activation of receptors including gp130, TNFR2, S1PR. Other molecules (not represented in figure) may activate SAFE pathway, including HDL, Melatonin, Erythropoietin, Insulin and Leptin. Upon phosphorylation at Y705 and dimerization, STAT3 dimer travels to the nucleus, where it regulates gene transcription. The phosphorylation at S727 may allow STAT3 to interact with GRIM19 and TOM20 to enter the mitochondria. STAT3 has been shown to interact with multiple mitochondrial proteins, such as MCU, promoting mitochondrial Ca2+ entry, complex I and II of the ETC, increasing ATP level and decreasing ROS production. STAT3 interacting with CypD prevents the opening of mPTPs. STAT3 has been detected also in the MAM fraction, where it is able to promote IPR3 degradation and prevent cytosolic Ca2+ accumulation. Akt Protein kinase B, ATP adenosine triphosphate, Bcl-xL B-cell lymphoma-extra large, COX2 Cytochrome c oxidase subunit 2, CypD Cyclophilin D, Cyt C Cytochrome C, ER Endoplasmic Reticulum, ERK1/2 Extracellular Receptor Kinase ½, ETC Electron Transport Chain, gp130 glycoprotein 130, GRIM19 Gene associated with Retinoid Interferon-induced cell Mortality 19, HDL High Density Lipoprotein; IP3R, Inositol 1,4,5-trisphosphate Receptors, JAK Janus Kinase, MAM Mitochondrial-Associated ER Membrane, MCl-1 Myeloid cell leukemia 1, MCU Mitochondrial Calcium Uniporter, mPTP mitochondrial Permeability Transition Pore, ROS Reactive oxygen species, S1P Sphingosine-1-Phosphate, S1PR Sphingosine-1-Phosphate Receptors, SAFE Survivor Activating Factor Enhancement, SERCA Sarco-Endoplasmic Reticulum Calcium ATPase, SK1 Sphingosine Kinase 1, SOCS3 Suppressor of Cytokine Signaling 3; SOD2 Superoxide dismutase 2, STAT3 Signal Transducer and Activator of Transcription 3, TNFR2 Tumor Necrosis Factor Receptor 2; TOM20Translocase of the outer membrane 20, TRAF2 TNF-Receptor-Associated-Factor 2, VDAC Voltage-Dependent Anion Channels, VEGF Vascular endothelial growth factor
